sphinga-4E,14Z-dienine-1-phosphate (cpd38898) in ModelSEED biochemistry

formula C18H35NO5P, charge -1; SMILES CCC/C=C\CCCCCCCC/C=C/[C@@H](O)[C@@H]([NH3+])COP(=O)([O-])[O-]; InChIKey UYQLIIBGFGHMQC-YQDZIVAPSA-M

Synonyms: SPD(4E,14Z)-1-P(1-); sphinga-4E,14Z-diene-1-phosphate(1-)

ChEBI 149632

Formed in:
- sphinga-4E,14Z-dienine-1-phosphate [inside] <=> sphinga-4E,14Z-dienine-1-phosphate [outside] (rxn56878)
Consumed in:
- H2O + sphinga-4E,14Z-dienine-1-phosphate => Phosphate + sphinga-4E,14Z-dienine (rxn55569)
- sphinga-4E,14Z-dienine-1-phosphate <=> Phosphoethanolamine + (2E,12Z)-hexadecadienal (rxn55572)